Target: Kv2.1
Class: voltage-gated ion channel
Family: Voltage-gated potassium channels (Kv)
Genes: human KCNB1; mouse Kcnb1; rat Kcnb1

Ligands:
Approved drug: fampridine (channel blocker, pore blocker; pIC50 3.3; rat; PMID 8301258)
Approved drug: halothane (channel blocker; pEC50 3.5; rat; PMID 8638845)
linoleic acid (activator; pEC50 5.6; human; PMID 11546665)
3-bicyclo[2.2.1]hept-2-yl-benzene-1,2-diol (channel blocker; pIC50 6.0; human; PMID 14722253)
Ba2+ (channel blocker; pKd 4.9; rat; PMID 8341271)
Ba2+ (channel blocker; pKd 1.5; rat; PMID 8341271)
DABCO-C16 (channel blocker; pIC50 5.7; rat; PMID 16317109)
Na+ (channel blocker, pore blocker; pIC50 1.6; rat; PMID 8189205)
SsmTx-1 (channel blocker, pore blocker; pIC50 7.4; rat; PMID 24464516)
linoleic acid (channel blocker; pIC50 5.1; human; PMID 11546665)
tetraethylammonium (channel blocker, pore blocker, non-selective; pIC50 2.0; rat; PMID 16478442)
GxTx-1E (gating inhibitor; pIC50 2.0; human; PMID 16567526)
HaTx1 (gating inhibitor; pKd 7.4; rat; PMID 7576642)
RY785 (gating inhibitor; pIC50 5.9; human; PMID 21948463)
RY796 (gating inhibitor; pIC50 6.6; human; PMID 21948463)
SGTx1 (gating inhibitor; pKd 5.7; rat; PMID 14744131)
ScTx1 (gating inhibitor; pIC50 7.9; rat; PMID 12065754)
jingzhaotoxin-III (gating inhibitor; pIC50 6.4; rat; PMID 17481690)
jingzhaotoxin-XI (gating inhibitor; pKd 6.1; mouse; PMID 17176080)